# BioR regulon

Organism: Mesorhizobium loti MAFF303099
Source: RegPrecise 3
Regulator type: Transcription factor
Regulation mode: repressor
Size: 2 genes in 1 operons
Method: comparative genomics reconstruction; positions are relative to the first gene's start codon

Regulated operons:
- bioR-bioY. Site: TTATCTATAA at -13 (score 4.8). Genes: bioR (mlr7428): Biotin metabolism regulatory protein BioR, GntR family; bioY (mlr7429): Substrate-specific component BioY of biotin ECF transporter.

Biological process: Biotin biosynthesis
Regulator family: GntR/Others
Regulator locus tag: mlr7428
Regulog: BioR - Rhizobiales
